L-leucine = D-leucine
Rhea reaction RHEA:59396

Left side:
- L-leucine [L-leucine zwitterion]: CHEBI:57427; formula C6H13NO2, charge 0; SMILES CC(C)C[C@H]([NH3+])C(=O)[O-]
Right side:
- D-leucine [D-leucine zwitterion]: CHEBI:143079; formula C6H13NO2, charge 0; SMILES CC(C)C[C@@H]([NH3+])C(=O)[O-]
Reaction SMILES (left to right): CC(C)C[C@H]([NH3+])C(=O)[O-]>>CC(C)C[C@@H]([NH3+])C(=O)[O-]
Status: approved, chemically balanced.
Gene Ontology function: GO:0047661 amino-acid racemase activity
Specific form of: an L-alpha-amino acid = a D-alpha-amino acid (RHEA:18317)

Enzymes curated in Swiss-Prot (5 proteins, 5 organisms):
- Aeromonas hydrophila subsp. hydrophila (strain ATCC 7966 / DSM 30187 / BCRC 13018 / CCUG 14551 / JCM 1027 / KCTC 2358 / NCIMB 9240 / NCTC 8049): bsr, Broad specificity amino-acid racemase (A0KLG5; experimental; PMID:24419381)
- Pyrococcus horikoshii (strain ATCC 700860 / DSM 12428 / JCM 9974 / NBRC 100139 / OT-3): PH0138, Broad substrate specificity amino-acid racemase (O57878; experimental; PMID:28343923)
- Thermococcus kodakarensis (strain ATCC BAA-918 / JCM 12380 / KOD1) (Pyrococcus kodakaraensis (strain KOD1)): TK1211, Leucine/methionine racemase (Q5JGG6; experimental; PMID:33468590)
- Thermococcus litoralis (strain ATCC 51850 / DSM 5473 / JCM 8560 / NS-C): OCC_10945, Leucine/methionine racemase (H3ZR39; experimental; PMID:33942867)
- Vibrio cholerae serotype O1 (strain ATCC 39315 / El Tor Inaba N16961): bsrV, Broad specificity amino-acid racemase (Q9KSE5; experimental; PMID:24419381, PMID:29028003)

Literature: PMID:24419381
